(R)-pantothenate biosynthesis in Vesicomyosocius okutanii subsp. Calyptogena okutanii (strain HA)

Class: Cofactor biosynthesis

Sub-pathway: (R)-pantoate from 3-methyl-2-oxobutanoate
Step 1 of 2: 3-methyl-2-oxobutanoate hydroxymethyltransferase, gene panB (COSY_0384), UniProt A5CX20, EC 2.1.2.11
  (6R)-5,10-methylene-5,6,7,8-tetrahydrofolate + 3-methyl-2-oxobutanoate + H2O = 2-dehydropantoate + (6S)-5,6,7,8-tetrahydrofolate [RHEA:11824]
  Cofactors: Mg(2+)
  Location: Cytoplasm
  Evidence for the pathway: by sequence model

Sub-pathway: beta-alanine from L-aspartate
Step 1 of 1: Aspartate 1-decarboxylase, gene panD (COSY_0771), UniProt A5CW02, EC 4.1.1.11
  L-aspartate + H(+) = beta-alanine + CO2 [RHEA:19497]
  Cofactors: pyruvate
  Location: Cytoplasm
  Function: Catalyzes the pyruvoyl-dependent decarboxylation of aspartate to produce beta-alanine.
  Evidence for the pathway: by sequence model

Sub-pathway: (R)-pantothenate from (R)-pantoate and beta-alanine
Step 1 of 1: Pantothenate synthetase, gene panC (COSY_0385), UniProt A5CX21, EC 6.3.2.1
  (R)-pantoate + beta-alanine + ATP = (R)-pantothenate + AMP + diphosphate + H(+) [RHEA:10912]
  Location: Cytoplasm
  Evidence for the pathway: by sequence model
